MNXR199066: diglucosyl diacylglycerol synthase (1,6-linking)

Reaction: UDP (MNXM1102130) + Glc2-DAG (MNXM1566033) = beta-Glc-DAG (MNXM1566032) + UDP-D-glucose (MNXM739642)
Not balanced or not checked.
EC numbers: 2.4.1.315 (diglucosyl diacylglycerol synthase (1,6-linking))

The same reaction in each source database:
- KEGG R12899: UDP-D-glucose + beta-Glc-DAG <=> UDP + Glc2-DAG
